A biochemical reaction

[Equation]
Sucrose 6'-phosphate + H2O <=> Sucrose + Orthophosphate

[Compounds]
- H2O (C00001, H2O)
- Orthophosphate (C00009, H3PO4)
- Sucrose (C00089, C12H22O11)
- Sucrose 6'-phosphate (C02591, C12H23O14P)

[Substrate-product pairs]
- Sucrose / Sucrose 6'-phosphate (RC00017)

[Pathways]
- Starch and sucrose metabolism (map00500)
- Metabolic pathways (map01100)
- Biosynthesis of secondary metabolites (map01110)

The reaction described above: sucrose-6F-phosphate phosphohydrolase
KEGG reaction R00805

[Enzymes]
- sucrose-phosphate phosphatase (EC 3.1.3.24)

[Orthologs]
- sucrose-6-phosphatase (SPP, K07024): Arabidopsis SPP1, AT2G35840, SPP2, AT3G54270

[Comment]
- Same as: R06211

[Cross-references]
- RHEA: 19292
